Organism: Homo sapiens

Regulation collected from pathway and interaction resources:
COL4A1 (Collagen alpha-1(IV) chain) activates [this complex] [CellPhoneDB, HPMR, ICELLNET, SIGNOR; PMID 8223488, 15147720, 16988024, 21421911, 26857815, 35267698]
COL1A1 (Collagen alpha-1(I) chain) activates [this complex] [CellPhoneDB, ICELLNET, SIGNOR; PMID 15147720, 16988024, 21421911, 26857815, 12123670]
COL1A2 (Collagen alpha-2(I) chain) activates [this complex] [CellPhoneDB, ICELLNET, SIGNOR; PMID 15147720, 16988024, 21421911, 26857815, 12123670]
COL4A2 (Collagen alpha-2(IV) chain) activates [this complex] [CellPhoneDB, ICELLNET, SIGNOR; PMID 15147720, 16988024, 21421911, 26857815, 35267698]
COL4A3 (Collagen alpha-3(IV) chain) activates [this complex] [CellPhoneDB, ICELLNET, SIGNOR; PMID 15147720, 16988024, 21421911, 26857815, 35267698]
COL4A4 (Collagen alpha-4(IV) chain) activates [this complex] [CellPhoneDB, ICELLNET, SIGNOR; PMID 15147720, 16988024, 21421911, 26857815, 35267698]
COL4A5 (Collagen alpha-5(IV) chain) activates [this complex] [CellPhoneDB, ICELLNET, SIGNOR; PMID 15147720, 16988024, 21421911, 26857815, 35267698]
COL4A6 (Collagen alpha-6(IV) chain) activates [this complex] [CellPhoneDB, ICELLNET, SIGNOR; PMID 15147720, 16988024, 21421911, 26857815, 35267698]
SEMA7A (Semaphorin-7A) activates [this complex] [CellChatDB, CellPhoneDB, ICELLNET, SIGNOR; PMID 22325954, 12879062, 30568033, 17671519, 17377534]
COL10A1 (Collagen alpha-1(X) chain) acts on [this complex] [CellPhoneDB, ICELLNET; PMID 15147720, 16988024, 21421911, 26857815]
COL11A1 (Collagen alpha-1(XI) chain) acts on [this complex] [CellPhoneDB, ICELLNET; PMID 15147720, 16988024, 21421911, 26857815]
COL11A2 (Collagen alpha-2(XI) chain) acts on [this complex] [CellPhoneDB, ICELLNET; PMID 15147720, 16988024, 21421911, 26857815]
COL12A1 (Collagen alpha-1(XII) chain) acts on [this complex] [CellPhoneDB, ICELLNET; PMID 15147720, 16988024, 21421911, 26857815]
COL13A1 (Collagen alpha-1(XIII) chain) acts on [this complex] [CellPhoneDB, ICELLNET; PMID 15147720, 16988024, 21421911, 26857815]
COL14A1 (Collagen alpha-1(XIV) chain) acts on [this complex] [CellPhoneDB, ICELLNET; PMID 15147720, 16988024, 21421911, 26857815]
COL15A1 (Collagen alpha-1(XV) chain) acts on [this complex] [CellPhoneDB, ICELLNET; PMID 15147720, 16988024, 21421911, 26857815]
COL16A1 (Collagen alpha-1(XVI) chain) acts on [this complex] [CellPhoneDB, ICELLNET; PMID 15147720, 16988024, 21421911, 26857815]
COL17A1 (Collagen alpha-1(XVII) chain) acts on [this complex] [CellPhoneDB, ICELLNET; PMID 15147720, 16988024, 21421911, 26857815]
COL18A1 (Collagen alpha-1(XVIII) chain) acts on [this complex] [CellPhoneDB, ICELLNET; PMID 15147720, 16988024, 21421911, 26857815]
COL19A1 (Collagen alpha-1(XIX) chain) acts on [this complex] [CellPhoneDB, ICELLNET; PMID 15147720, 16988024, 21421911, 26857815]
COL20A1 (Collagen alpha-1(XX) chain) acts on [this complex] [CellPhoneDB, ICELLNET; PMID 15147720, 16988024, 21421911, 26857815]
COL21A1 (Collagen alpha-1(XXI) chain) acts on [this complex] [CellPhoneDB, ICELLNET; PMID 15147720, 16988024, 21421911, 26857815]
COL22A1 (Collagen alpha-1(XXII) chain) acts on [this complex] [CellPhoneDB, ICELLNET; PMID 15147720, 16988024, 21421911, 26857815]
COL24A1 (Collagen alpha-1(XXIV) chain) acts on [this complex] [CellPhoneDB, ICELLNET; PMID 15147720, 16988024, 21421911, 26857815]
COL26A1 (Collagen alpha-1(XXVI) chain) acts on [this complex] [CellPhoneDB, ICELLNET; PMID 15147720, 16988024, 21421911, 26857815]
COL27A1 (Collagen alpha-1(XXVII) chain) acts on [this complex] [CellPhoneDB, ICELLNET; PMID 15147720, 16988024, 21421911, 26857815]
COL28A1 (Collagen alpha-1(XXVIII) chain) acts on [this complex] [CellPhoneDB, ICELLNET; PMID 15147720, 16988024, 21421911, 26857815]
COL2A1 (Collagen alpha-1(II) chain) acts on [this complex] [CellPhoneDB, ICELLNET; PMID 15147720, 16988024, 21421911, 26857815]
COL3A1 (Collagen alpha-1(III) chain) acts on [this complex] [CellPhoneDB, ICELLNET; PMID 15147720, 16988024, 21421911, 26857815]
COL5A1 (Collagen alpha-1(V) chain) acts on [this complex] [CellPhoneDB, ICELLNET; PMID 15147720, 16988024, 21421911, 26857815]
COL5A2 (Collagen alpha-2(V) chain) acts on [this complex] [CellPhoneDB, ICELLNET; PMID 15147720, 16988024, 21421911, 26857815]
COL5A3 (Collagen alpha-3(V) chain) acts on [this complex] [CellPhoneDB, ICELLNET; PMID 15147720, 16988024, 21421911, 26857815]
COL6A1 (Collagen alpha-1(VI) chain) acts on [this complex] [CellPhoneDB, ICELLNET; PMID 15147720, 16988024, 21421911, 26857815]
COL6A2 (Collagen alpha-2(VI) chain) acts on [this complex] [CellPhoneDB, ICELLNET; PMID 15147720, 16988024, 21421911, 26857815]
COL6A3 (Collagen alpha-3(VI) chain) acts on [this complex] [CellPhoneDB, ICELLNET; PMID 15147720, 16988024, 21421911, 26857815]
COL6A5 (Collagen alpha-5(VI) chain) acts on [this complex] [CellPhoneDB, ICELLNET; PMID 15147720, 16988024, 21421911, 26857815]
COL6A6 (Collagen alpha-6(VI) chain) acts on [this complex] [CellPhoneDB, ICELLNET; PMID 15147720, 16988024, 21421911, 26857815]
COL7A1 (Collagen alpha-1(VII) chain) acts on [this complex] [CellPhoneDB, ICELLNET; PMID 15147720, 16988024, 21421911, 26857815]
COL8A1 (Collagen alpha-1(VIII) chain) acts on [this complex] [CellPhoneDB, ICELLNET; PMID 15147720, 16988024, 21421911, 26857815]
COL8A2 (Collagen alpha-2(VIII) chain) acts on [this complex] [CellPhoneDB, ICELLNET; PMID 15147720, 16988024, 21421911, 26857815]
COL9A1 (Collagen alpha-1(IX) chain) acts on [this complex] [CellPhoneDB, ICELLNET; PMID 15147720, 16988024, 21421911, 26857815]
COL9A2 (Collagen alpha-2(IX) chain) acts on [this complex] [CellPhoneDB, ICELLNET; PMID 15147720, 16988024, 21421911, 26857815]
COL9A3 (Collagen alpha-3(IX) chain) acts on [this complex] [CellPhoneDB, ICELLNET; PMID 15147720, 16988024, 21421911, 26857815]
ADAM9 (Disintegrin and metalloproteinase domain-containing protein 9) acts on [this complex] [ICELLNET; PMID 15361064]
ANGPTL1 (Angiopoietin-related protein 1) acts on [this complex] [Cellinker; PMID 24478758]
CDH1 (Cadherin-1) acts on [this complex] [Cellinker; PMID 12392763]
DOK1 (Docking protein 1) inhibits [this complex] [SIGNOR; PMID 19118207]
ITGB1BP1 (Integrin beta-1-binding protein 1) inhibits [this complex] [SIGNOR; PMID 19118207]
LAMA1 (Laminin subunit alpha-1) acts on [this complex] [Cellinker; PMID 9688542]
LAMA1+LAMB1+LAMC1 complex activates [this complex] [SIGNOR; PMID 9361014]
TGFBI (Transforming growth factor-beta-induced protein ig-h3) activates [this complex] [SIGNOR; PMID 26387839]
TLN1 (Talin-1) activates [this complex] [SIGNOR; PMID 19118207]

Intercellular roles and location: adhesion, cell adhesion, cell surface, cell surface ligand, extracellular, matrix adhesion, plasma membrane, plasma membrane transmembrane, receptor, transmembrane

Target: ITGA1+ITGB1
Identifier: complex of P05556_P56199